MNXR140610: reaction in the MetaNetX namespace

Reaction: nitrite (MNXM107) + O-[5-(oxidonitroso)-4-oxocyclohex-2-en-1-ylidenenitroso]oxidanidolate (MNXM1101957) + H(+) (MNXM1) = O-[5-(hydroxynitroso)-3-(oxidonitroso)-2-oxocyclohexylidenenitroso]oxidanidolate (MNXM147523)
Mass and charge balanced.
Compounds:
- nitrite (MNXM107; chebi:16301), NO2, charge -1, SMILES O=N[O-]
- O-[5-(oxidonitroso)-4-oxocyclohex-2-en-1-ylidenenitroso]oxidanidolate (MNXM1101957; metacycM:CPD-17565), C6H4N2O5, charge -2, SMILES O=C1C=CC(=[N+]([O-])[O-])CC1=[N+]([O-])[O-]
- H(+) (MNXM1; mnx:PROTON), H, charge 1, SMILES [H+]
- O-[5-(hydroxynitroso)-3-(oxidonitroso)-2-oxocyclohexylidenenitroso]oxidanidolate (MNXM147523; metacycM:CPD-17570), C6H5N3O7, charge -2, SMILES O=C1C(=[N+]([O-])[O-])CC(=[N+]([O-])O)CC1=[N+]([O-])[O-]

The same reaction in each source database:
- MetaCyc RXN-16306: O-[5-(hydroxynitroso)-3-(oxidonitroso)-2-oxocyclohexylidenenitroso]oxidanidolate => O-[5-(oxidonitroso)-4-oxocyclohex-2-en-1-ylidenenitroso]oxidanidolate + nitrite + H+
